MTTP, microsomal triglyceride transfer protein (Homo sapiens)

Lipid-related gene in the LIPID MAPS Proteome Database (LMP002312). Gene ID 4547. UniProt P55157.

Synonyms: ABL; MTP
Map Location: 4q24
Summary: MTP encodes the large subunit of the heterodimeric microsomal triglyceride transfer protein. Protein disulfide isomerase (PDI) completes the heterodimeric microsomal triglyceride transfer protein, which has been shown to play a central role in lipoprotein assembly. Mutations in MTP can cause abetalipoproteinemia. [provided by RefSeq, Jul 2008]
Disease: Abetalipoproteinemia (ABL) [MIM
Function: Catalyzes the transport of triglyceride, cholesteryl ester, and phospholipid between phospholipid surfaces. Required for the secretion of plasma lipoproteins that contain apolipoprotein B.
Induction: Positively regulated by cholesterol and negatively regulated by insulin.
Similarity: Contains 1 vitellogenin domain. {ECO
Subcellular Location: Endoplasmic reticulum.
Subunit: Heterodimer composed of MTTP and of protein disulfide isomerase (P4HB/PDI).
Tissue Specificity: Liver and small intestine. Also found in ovary, testis and kidney.
KEGG pathways: Fat digestion and absorption
Reactome pathways: Chylomicron-mediated lipid transport
GO function: lipid binding (IEA); lipid transporter activity (TAS)
GO process: cholesterol homeostasis (IEA); lipid metabolic process (TAS); lipoprotein metabolic process (TAS); lipoprotein transport (IEA); protein lipidation (IEA); response to calcium ion (IEA); small molecule metabolic process (TAS); triglyceride metabolic process (IEA)
GO component: basolateral plasma membrane (IEA); brush border membrane (IEA); endoplasmic reticulum lumen (TAS); Golgi apparatus (IEA); membrane-bounded vesicle (IEA); microvillus membrane (IEA); receptor complex (IDA); rough endoplasmic reticulum (IEA)
Domains: Lipid transport protein, N-terminal; Lipid transport protein, beta-sheet shell; Vitellinogen, beta-sheet N-terminal; Vitellinogen, superhelical